Pathway figure: Microglial interactions with CNS and peripheral immune cells after ICH
Paper: Unveiling the inflammatory messengers after intracerebral hemorrhage: the crosstalk between peripheral NETs and microglia. Shanshan Zhang, et al. Front Immunol. 2025;16(NA). PMC12483875, F7
Text mining of the figure suggests these Homo sapiens genes: FPR1, TLR4, IFNG, SMAD2, IL4

Caption: Microglial interactions with CNS and peripheral immune cells after ICH. In the CNS, microglia interact with astrocytes through multiple signaling pathways to regulate inflammation, glial scar formation, and neural repair. Moreover, microglial polarization influences oligodendrocyte differentiation and myelin regeneration. In the periphery, microglia release chemokines to interact with neutrophils, macrophages, natural killer (NK) cells, and T lymphocytes, establishing a complex network of inflammatory amplification and immune regulation
